AMP
Signalling relations curated in SPIKE. Organism: Homo sapiens.

Upstream: PARP1 activates (+) AMP by indirect [Huang 2009, PMID 18974775]
Downstream: AMP activates (+) the regulation of CDK4 by HSP90-CDC37 by physical interaction, acting on PRKAG1. AMP binds to the gamma subunit of AMPK, and makes it a better substrate for LKB1 [Hardie 1999, PMID 10207618]
Downstream: AMP activates (+) the regulation of AMPK by STK11 by physical interaction, acting on STK11 [Hardie 1999, PMID 10207618]
Downstream: AMP activates (+) AMPK by physical interaction, acting on PRKAA1 [Hardie 1999, PMID 10207618]